Lipid IV(A) biosynthesis in Shigella boydii serotype 18 (strain CDC 3083-94 / BS512)

Class: Glycolipid biosynthesis

Sub-pathway: lipid IV(A) from (3R)-3-hydroxytetradecanoyl-[acyl-carrier-protein] and UDP-N-acetyl-alpha-D-glucosamine
Step 1 of 6: Acyl-[acyl-carrier-protein]--UDP-N-acetylglucosamine O-acyltransferase, gene lpxA (SbBS512_E0174), UniProt B2U324, EC 2.3.1.129
  a (3R)-hydroxyacyl-[ACP] + UDP-N-acetyl-alpha-D-glucosamine = a UDP-3-O-[(3R)-3-hydroxyacyl]-N-acetyl-alpha-D-glucosamine + holo-[ACP] [RHEA:67812]
  Location: Cytoplasm
  Evidence for the pathway: by sequence model
Step 2 of 6: UDP-3-O-acyl-N-acetylglucosamine deacetylase, gene lpxC (SbBS512_E0090), UniProt B2U2A1, EC 3.5.1.108
  a UDP-3-O-[(3R)-3-hydroxyacyl]-N-acetyl-alpha-D-glucosamine + H2O = a UDP-3-O-[(3R)-3-hydroxyacyl]-alpha-D-glucosamine + acetate [RHEA:67816]
  Cofactors: Zn(2+)
  Evidence for the pathway: by sequence model
Step 4 of 6: UDP-2,3-diacylglucosamine hydrolase, gene lpxH (SbBS512_E0450), UniProt B2TTB5, EC 3.6.1.54
  UDP-2-N,3-O-bis[(3R)-3-hydroxytetradecanoyl]-alpha-D-glucosamine + H2O = 2-N,3-O-bis[(3R)-3-hydroxytetradecanoyl]-alpha-D-glucosaminyl 1-phosphate + UMP + 2 H(+) [RHEA:25213]
  Cofactors: Mn(2+)
  Location: Cell inner membrane; Peripheral membrane protein; Cytoplasmic side
  Function: Hydrolyzes the pyrophosphate bond of UDP-2,3-diacylglucosamine to yield 2,3-diacylglucosamine 1-phosphate (lipid X) and UMP by catalyzing the attack of water at the alpha-P atom. Involved in the biosynthesis of lipid A, a phosphorylated glycolipid that anchors the lipopolysaccharide to the outer membrane of the cell.
  Evidence for the pathway: by sequence model
Step 5 of 6: Lipid-A-disaccharide synthase, gene lpxB (SbBS512_E0175), UniProt B2U325, EC 2.4.1.182
  2-N,3-O-bis[(3R)-3-hydroxytetradecanoyl]-alpha-D-glucosaminyl 1-phosphate + UDP-2-N,3-O-bis[(3R)-3-hydroxytetradecanoyl]-alpha-D-glucosamine = lipid A disaccharide (E. coli) + UDP + H(+) [RHEA:22668]
  a lipid X + a UDP-2-N,3-O-bis[(3R)-3-hydroxyacyl]-alpha-D-glucosamine = a lipid A disaccharide + UDP + H(+) [RHEA:67828]
  Evidence for the pathway: by sequence model
Step 6 of 6: Tetraacyldisaccharide 4'-kinase, gene lpxK (SbBS512_E2409), UniProt B2TUG4, EC 2.7.1.130
  a lipid A disaccharide + ATP = a lipid IVA + ADP + H(+) [RHEA:67840]
  Evidence for the pathway: by sequence model
